Goffin2010_L_plantarum_Metabolism (BioModels MODEL1011090000): Reactions with no subsystem (part 1 of 3)
Organism: Lactiplantibacillus plantarum
404 reactions and 505 genes.

1. aryl alcohol dehydrogenase, EC 1.1.1.90
   H + Nicotinamide adenine dinucleotide reduced + Phenylacetaldehyde ⇌ NAD+ + Phenylethyl alcohol  (cytosol)
   Genes: lp_3054

2. acyl carrier protein synthase, EC 2.7.8.7
   apoprotein acyl carrier protein + CoA → Acyl carrier Protein + H + Adenosine 3 5 bisphosphate  (cytosol)
   Genes: (lp_1629 and lp_0522) or (lp_1672 and lp_0522)

3. Malonyl CoAacyl carrier protein S malonyltransferase, EC 2.3.1.39
   Acyl carrier Protein + Malonyl CoA → CoA + Malonyl acyl carrier protein  (cytosol)
   Genes: lp_1673

4. Butyryl acyl carrier proteinmalonyl acyl carrier proteinC acyltransferase decarboxylating, EC 2.3.1.41
   Butyryl acyl carrier protein + H + Malonyl acyl carrier protein → 3 Oxohexanoyl acyl carrier protein + Acyl carrier Protein + CO2  (cytosol)
   Genes: lp_1675

5. 3R 3 Hydroxyhexanoyl acyl carrier proteinNADP oxidoreductase, EC 1.1.1.100
   3 Oxohexanoyl acyl carrier protein + H + Nicotinamide adenine dinucleotide phosphate reduced → R 3 Hydroxyhexanoyl acp + NADP+  (cytosol)
   Genes: lp_1674

6. 3R 3 Hydroxybutanoyl acyl carrier protein hydro lyase, EC 4.2.1.58
   R 3 Hydroxyhexanoyl acp → trans Hex 2 enoyl acp + H2O  (cytosol)
   Genes: lp_1677 or lp_1670

7. Hexanoyl acyl carrier proteinmalonyl CoA C acyltransferase, EC 1.3.1.10
   trans Hex 2 enoyl acp + H + Nicotinamide adenine dinucleotide reduced → Hexanoyl acyl carrier protein + NAD+  (cytosol)
   Genes: lp_1681

8. Hexanoyl acyl carrier proteinmalonyl acyl carrier protein C acyltransferase, EC 2.3.1.41
   H + Hexanoyl acyl carrier protein + Malonyl acyl carrier protein → 3 Oxooctanoyl acyl carrier protein + Acyl carrier Protein + CO2  (cytosol)
   Genes: lp_1675

9. 3R 3 Hydroxyoctanoyl acyl carrier proteinNADP oxidoreductase, EC 1.1.1.100
   3 Oxooctanoyl acyl carrier protein + H + Nicotinamide adenine dinucleotide phosphate reduced → R 3 Hydroxyoctanoyl acyl carrier protein + NADP+  (cytosol)
   Genes: lp_1674

10. 3R 3 Hydroxybutanoyl acyl carrier protein hydro lyase, EC 4.2.1.58
   R 3 Hydroxyoctanoyl acyl carrier protein → trans Oct 2 enoyl acp + H2O  (cytosol)
   Genes: lp_1677 or lp_1670

11. Octanoyl acyl carrier proteinmalonyl CoA C acyltransferase, EC 1.3.1.10
   trans Oct 2 enoyl acp + H + Nicotinamide adenine dinucleotide reduced → NAD+ + Octanoyl acyl carrier protein  (cytosol)
   Genes: lp_1681

12. Octanoyl acyl carrier proteinmalonyl acyl carrier protein C acyltransferase decarboxylating, EC 2.3.1.41
   H + Malonyl acyl carrier protein + Octanoyl acyl carrier protein → 3 Oxodecanoyl acyl carrier protein + Acyl carrier Protein + CO2  (cytosol)
   Genes: lp_1675

13. 3R 3 Hydroxydecanoyl acyl carrier proteinNADP oxidoreductase, EC 1.1.1.100
   3 Oxodecanoyl acyl carrier protein + H + Nicotinamide adenine dinucleotide phosphate reduced → 3R 3 Hydroxydecanoyl acyl carrier protein + NADP+  (cytosol)
   Genes: lp_1674

14. 3R 3 Hydroxybutanoyl acyl carrier protein hydro lyase, EC 4.2.1.58
   3R 3 Hydroxydecanoyl acyl carrier protein → trans Dec 2 enoyl acyl carrier protein + H2O  (cytosol)
   Genes: lp_1677 or lp_1670

15. Decanoyl acyl carrier proteinmalonyl CoA C acyltransferase, EC 1.3.1.10
   trans Dec 2 enoyl acyl carrier protein + H + Nicotinamide adenine dinucleotide reduced → Decanoyl acyl carrier protein + NAD+  (cytosol)
   Genes: lp_1681

16. Decanoyl acyl carrier proteinmalonyl acyl carrier protein C acyltransferase, EC 2.3.1.41
   Decanoyl acyl carrier protein + H + Malonyl acyl carrier protein → 3 Oxododecanoyl acyl carrier protein + Acyl carrier Protein + CO2  (cytosol)
   Genes: lp_1675

17. 3R 3 Hydroxydodecanoyl acyl carrier proteinNADP oxidoreductase, EC 1.1.1.100
   3 Oxododecanoyl acyl carrier protein + H + Nicotinamide adenine dinucleotide phosphate reduced → R 3 Hydroxydodecanoyl acyl carrier protein + NADP+  (cytosol)
   Genes: lp_1674

18. 3R 3 Hydroxybutanoyl acyl carrier protein hydro lyase, EC 4.2.1.58
   R 3 Hydroxydodecanoyl acyl carrier protein → trans Dodec 2 enoyl acyl carrier protein + H2O  (cytosol)
   Genes: lp_1677 or lp_1670

19. Dodecanoyl acyl carrier protein malonyl CoA C acyltransferase, EC 1.3.1.10
   trans Dodec 2 enoyl acyl carrier protein + H + Nicotinamide adenine dinucleotide reduced → Dodecanoyl acyl carrier protein + NAD+  (cytosol)
   Genes: lp_1681

20. Dodecanoyl acyl carrier proteinmalonyl acyl carrier protein C acyltransferase, EC 2.3.1.41
   Dodecanoyl acyl carrier protein + H + Malonyl acyl carrier protein → 3 Oxotetradecanoyl acyl carrier protein + Acyl carrier Protein + CO2  (cytosol)
   Genes: lp_1675

21. 3R 3 Hydroxytetradecanoyl acyl carrier proteinNADP oxidoreductase, EC 1.1.1.100
   3 Oxotetradecanoyl acyl carrier protein + H + Nicotinamide adenine dinucleotide phosphate reduced → 3R 3 Hydroxytetradecanoyl acyl carrier protein + NADP+  (cytosol)
   Genes: lp_1674

22. 3R 3 Hydroxypalmitoyl acyl carrier protein hydro lyase, EC 4.2.1.58
   3R 3 Hydroxytetradecanoyl acyl carrier protein → trans Tetradec 2 enoyl acyl carrier protein + H2O  (cytosol)
   Genes: lp_1677 or lp_1670

23. Tetradecanoyl acyl carrier proteinmalonyl CoA C acyltransferase, EC 1.3.1.10
   trans Tetradec 2 enoyl acyl carrier protein + H + Nicotinamide adenine dinucleotide reduced → NAD+ + Tetradecanoyl acyl carrier protein  (cytosol)
   Genes: lp_1681

24. 1 Acyl glycerol 3 phosphate acyltransferase Lb plantarum specific, EC 2.3.1.51
   0.12 cis Hexadec 2 enoyl acyl carrier protein + 0.32 cis Octadec 2 enoyl acyl carrier protein + 0.01 1 Acyl sn glycerol 3 phosphate Lb plantarum specific + 0.25 cyclopropanoyl octadecanoyl acyl carrier protein + 0.26 Hexadecanoyl acyl carrier protein + 0.02 Octadecanoyl acyl carrier protein + 0.03 Tetradecanoyl acyl carrier protein → Acyl carrier Protein + 0.01 phosphatidic acid Lb plantarum specific  (cytosol)
   Genes: lp_2060

25. CDP Diacylglycerol synthetase LPL specific, EC 2.7.7.41
   CTP + H + 0.01 phosphatidic acid Lb plantarum specific ⇌ 0.01 CDPdiacylglycerol LPL specific + Diphosphate  (cytosol)
   Genes: lp_2050

26. Phosphatidylglycerol synthase LPL specific, EC 2.7.8.5
   0.01 CDPdiacylglycerol LPL specific + sn Glycerol 3 phosphate ⇌ CMP + H + 0.01 Phosphatidylglycerophosphate LPL specific  (cytosol)
   Genes: lp_2303

27. Phosphatidylglycerol phosphate phosphatase LPL specific, EC 3.1.3.27
   H2O + 0.01 Phosphatidylglycerophosphate LPL specific → 0.01 Phospatidylglycerol LPL specific + Phosphate  (cytosol)

28. Cardiolipin Synthase LPL specific
   0.02 Phospatidylglycerol LPL specific ⇌ 0.01 Cardiolipin LPL specific + Glycerol  (cytosol)
   Genes: lp_3273

29. biomass equation LPL specific
   0.1294 capsular polysaccharide linkage unit LPL specific + 0.000617 DNA LPL specific + 0.00013 lipoteichoic acid n25 LPL specific + 1e-05 moldybdopterin guanine dinucleotide + 0.1462 peptidoglycan with D lac as C terminal residue to form pentadepsipeptide + 0.00243 L plantarum specific protein composition for biomass version 60 + 0.002784 RNA LPL specific + 0.01378 ribitol teichoic acid n25 with glucose substitutions + 27.2 ATP + 1e-05 Biotin + 1.8e-05 Cardiolipin LPL specific + 0.0002 CoA + 27.2 H2O + 0.000164 1 lysyl phosphatidyl glycerol LPL specific + 0.002 NAD+ + 0.000625 Phospatidylglycerol LPL specific + 1e-06 Pyridoxal 5 phosphate + 1e-05 5 6 7 8 Tetrahydrofolate + 1e-05 Thiamine diphosphate + 0.0002 Undecaprenyl diphosphate → 27.2 ADP + 27.2 H + 27.2 Phosphate  (cytosol) Closed in the default model.

30. biomass equation LPL Retentostat B t576h No ATP costs
   0.1294 capsular polysaccharide linkage unit LPL specific + 0.000596 DNA LPL specific + 0.00013 lipoteichoic acid n25 LPL specific + 1e-05 moldybdopterin guanine dinucleotide + 0.1462 peptidoglycan with D lac as C terminal residue to form pentadepsipeptide + 0.001717 L plantarum specific protein composition for biomass version 60 + 0.002906 RNA LPL specific + 0.01378 ribitol teichoic acid n25 with glucose substitutions + 1e-05 Biotin + 1.8e-05 Cardiolipin LPL specific + 0.0002 CoA + 0.000164 1 lysyl phosphatidyl glycerol LPL specific + 0.002 NAD+ + 0.000625 Phospatidylglycerol LPL specific + 1e-06 Pyridoxal 5 phosphate + 1e-05 5 6 7 8 Tetrahydrofolate + 1e-05 Thiamine diphosphate + 0.0002 Undecaprenyl diphosphate →  (cytosol)

31. alcohol dehydrogenase glycerol, EC 1.1.1.1
   D Glyceraldehyde + H + Nicotinamide adenine dinucleotide reduced ⇌ Glycerol + NAD+  (cytosol)
   Genes: lp_2873 or lp_1665

32. glycerol kinase, EC 2.7.1.30
   ATP + Glycerol → ADP + sn Glycerol 3 phosphate + H  (cytosol)
   Genes: lp_0834 or lp_0370

33. glycerol 3 phosphate cytidylyltransferase, EC 2.7.7.39
   CTP + sn Glycerol 3 phosphate + H → CDPglycerol + Diphosphate  (cytosol)
   Genes: lp_0267 or lp_1248

34. CDP glycerol glycerophosphotransferase, EC 2.7.8.12
   CDPglycerol + Undecaprenyl diphospho N acetylglucosamine N acetylmannosamine → CMP + H + Undecaprenyl diphospho N acetylglucosamine N acetylmannosamine glycerolphosphate  (cytosol)
   Genes: lp_0268 or lp_0269

35. CDP ribitol phosphoribitoltransferase 25 units with ribitol P
   25 CDPribitol + Undecaprenyl diphospho N acetylglucosamine N acetylmannosamine glycerolphosphate → 25 CMP + 25 H + undecaprenyl teichoic acid with ribitol  (cytosol)
   Genes: (lp_1818 and (lp_0343 and lp_0344)) or (lp_1819 and (lp_0343 and lp_0344)) or (lp_1977 and (lp_0343 and lp_0344))

36. glycerol 3 phosphate dehydrogenase NAD, EC 1.1.1.94
   sn Glycerol 3 phosphate + NAD+ ⇌ Dihydroxyacetone phosphate + H + Nicotinamide adenine dinucleotide reduced  (cytosol)
   Genes: lp_0756

37. alkaline phosphatase, EC 3.1.3.1
   Dihydroxyacetone phosphate + H2O → Dihydroxyacetone + Phosphate  (cytosol)

38. fructose 6 phosphate aldolase, EC 4.1.2
   D Fructose 6 phosphate ⇌ Dihydroxyacetone + Glyceraldehyde 3 phosphate  (cytosol)
   Genes: lp_2600 or lp_3617

39. fructose bisphosphate aldolase, EC 4.1.2.13
   D Fructose 1 6 bisphosphate ⇌ Dihydroxyacetone phosphate + Glyceraldehyde 3 phosphate  (cytosol)
   Genes: lp_0330

40. triose phosphate isomerase, EC 5.3.1.1
   Dihydroxyacetone phosphate ⇌ Glyceraldehyde 3 phosphate  (cytosol)
   Genes: lp_0791

41. glyceraldehyde 3 phosphate dehydrogenase NAD, EC 1.2.1.12
   Glyceraldehyde 3 phosphate + NAD+ + Phosphate ⇌ 3 Phospho D glyceroyl phosphate + H + Nicotinamide adenine dinucleotide reduced  (cytosol)
   Genes: lp_0789

42. phosphoglycerate kinase, EC 2.7.2.3
   3 Phospho D glyceroyl phosphate + ADP ⇌ 3 Phospho D glycerate + ATP  (cytosol)
   Genes: lp_0790

43. phosphoglycerate dehydrogenase, EC 1.1.1.95
   3 Phospho D glycerate + NAD+ → 3 Phosphohydroxypyruvate + H + Nicotinamide adenine dinucleotide reduced  (cytosol)
   Genes: lp_0203 or lp_0785 or lp_2790

44. phosphoglycerate mutase, EC 5.4.2.1
   3 Phospho D glycerate ⇌ D Glycerate 2 phosphate  (cytosol)
   Genes: lp_0205 or lp_0900 or lp_0901 or lp_1785 or lp_2170 or lp_2785 or lp_2868 or lp_3170 or lp_0597

45. enolase, EC 4.2.1.11
   D Glycerate 2 phosphate ⇌ H2O + Phosphoenolpyruvate  (cytosol)
   Genes: lp_0792 or lp_1920

46. 3 phosphoshikimate 1 carboxyvinyltransferase, EC 2.5.1.19
   Phosphoenolpyruvate + Shikimate 5 phosphate ⇌ 5 O 1 Carboxyvinyl 3 phosphoshikimate + Phosphate  (cytosol)
   Genes: lp_2035

47. chorismate synthase, EC 4.2.3.5
   5 O 1 Carboxyvinyl 3 phosphoshikimate → Chorismate + Phosphate  (cytosol)
   Genes: lp_2037

48. 4 amino 4 deoxychorismate synthase, EC 2.6.1.85
   Chorismate + L Glutamine → 4 amino 4 deoxychorismate + L Glutamate  (cytosol)

49. 4 aminobenzoate synthase, EC 4.1.3.38
   4 amino 4 deoxychorismate → 4 Aminobenzoate + H + Pyruvate  (cytosol)

50. dihydropteroate synthase, EC 2.5.1.15
   2 Amino 4 hydroxy 6 hydroxymethyl 7 8 dihydropteridine diphosphate + 4 Aminobenzoate → Dihydropteroate + Diphosphate  (cytosol)
   Genes: lp_3294

51. dihydrofolate synthase, EC 6.3.2.12
   ATP + Dihydropteroate + L Glutamate → ADP + 7 8 Dihydrofolate + H + Phosphate  (cytosol)
   Genes: lp_3296 or lp_2321

52. dihydrofolate reductase, EC 1.5.1.3
   7 8 Dihydrofolate + H + Nicotinamide adenine dinucleotide phosphate reduced ⇌ NADP+ + 5 6 7 8 Tetrahydrofolate  (cytosol)
   Genes: lp_1869

53. phosphoribosylaminoimidazolecarboxamide formyltransferase, EC 2.1.2.3
   10 Formyltetrahydrofolate + 5 Amino 1 5 Phospho D ribosyl imidazole 4 carboxamide ⇌ 5 Formamido 1 5 phospho D ribosyl imidazole 4 carboxamide + 5 6 7 8 Tetrahydrofolate  (cytosol)
   Genes: lp_2720

54. IMP cyclohydrolase, EC 3.5.4.10
   H2O + IMP ⇌ 5 Formamido 1 5 phospho D ribosyl imidazole 4 carboxamide  (cytosol)
   Genes: lp_2720

55. formate tetrahydrofolate ligase, EC 6.3.4.3
   ATP + Formate + 5 6 7 8 Tetrahydrofolate → 10 Formyltetrahydrofolate + ADP + Phosphate  (cytosol)
   Genes: lp_1779

56. phosphoribosylglycinamide formyltransferase, EC 2.1.2.2
   10 Formyltetrahydrofolate + N1 5 Phospho D ribosyl glycinamide ⇌ N2 Formyl N1 5 phospho D ribosyl glycinamide + H + 5 6 7 8 Tetrahydrofolate  (cytosol)
   Genes: lp_2721

57. phosphoribosylformylglycinamidine synthase, EC 6.3.5.3
   ATP + N2 Formyl N1 5 phospho D ribosyl glycinamide + L Glutamine + H2O → ADP + 2 Formamido N1 5 phospho D ribosyl acetamidine + L Glutamate + 2 H + Phosphate  (cytosol)
   Genes: lp_2724 and lp_2725 and lp_2726

58. phosphoribosylaminoimidazole synthetase, EC 6.3.3.1
   ATP + 2 Formamido N1 5 phospho D ribosyl acetamidine → ADP + 5 amino 1 5 phospho D ribosyl imidazole + H + Phosphate  (cytosol)
   Genes: lp_2722

59. 4 amino 5 hydroxymethyl 2 methylpyrimidine synthetase
   5 amino 1 5 phospho D ribosyl imidazole + H2O → 4 Amino 5 hydroxymethyl 2 methylpyrimidine + Glycolaldehyde + 0.5 O2 + Phosphate  (cytosol)
   Genes: lp_3492 or lp_1072 or lp_2936

60. phosphoribosylaminoimidazole carboxylase, EC 4.1.1.21
   5 amino 1 5 phospho D ribosyl imidazole + CO2 → 5 amino 1 5 phospho D ribosyl imidazole 4 carboxylate + H  (cytosol)
   Genes: (lp_2728 and lp_2729) or (lp_1141 and lp_2729)

61. phosphoribosylaminoimidazolesuccinocarboxamide synthase, EC 6.3.2.6
   5 amino 1 5 phospho D ribosyl imidazole 4 carboxylate + L Aspartate + ATP ⇌ S 2 5 Amino 1 5 phospho D ribosyl imidazole 4 carboxamidosuccinate + ADP + H + Phosphate  (cytosol)
   Genes: lp_2727

62. adenylosuccinate lyase, EC 4.3.2.2
   S 2 5 Amino 1 5 phospho D ribosyl imidazole 4 carboxamidosuccinate → 5 Amino 1 5 Phospho D ribosyl imidazole 4 carboxamide + Fumarate  (cytosol)
   Genes: lp_3269

63. argininosuccinate lyase, EC 4.3.2.1
   N omega L Arginino succinate ⇌ L Arginine + Fumarate  (cytosol)
   Genes: lp_0776

64. fumarate reductase NADH
   Fumarate + H + Nicotinamide adenine dinucleotide reduced ⇌ NAD+ + Succinate  (cytosol)

65. succinate dehydrogenase menaquinone 7, EC 1.3.5.1
   Menaquinone 7 + Succinate ⇌ Fumarate + Menaquinol 7  (cytosol)
   Genes: lp_0952 or lp_0055 or lp_1425 or lp_3491

66. fumarase, EC 4.2.1.2
   Fumarate + H2O ⇌ L Malate  (cytosol)
   Genes: lp_1112

67. malolactic enzyme
   H + L Malate → CO2 + L Lactate  (cytosol)
   Genes: lp_1118

68. L lactate dehydrogenase, EC 1.1.1.27
   L Lactate + NAD+ ⇌ H + Nicotinamide adenine dinucleotide reduced + Pyruvate  (cytosol)
   Genes: lp_1101 or lp_0537

69. 2 aceto 2 hydroxybutanoate synthase, EC 2.2.1.6
   2 Oxobutanoate + H + Pyruvate → S 2 Aceto 2 hydroxybutanoate + CO2  (cytosol)
   Genes: lp_1005

70. acetolactate synthase Also catalyzes ACHBS, EC 4.1.3.18
   H + 2 Pyruvate → S 2 Acetolactate + CO2  (cytosol)
   Genes: lp_1005

71. acetolactate decarboxylase, EC 4.1.1.5
   S 2 Acetolactate + H → R Acetoin + CO2  (cytosol)
   Genes: lp_2030

72. 2 aminoethylphosphonate pyruvate transaminase, EC 2.6.1.37
   2 Aminoethyl phosphonate + Pyruvate → L Alanine + Phosphonoacetaldehyde  (cytosol)
   Genes: lp_0710

73. alanine racemase, EC 5.1.1.1
   L Alanine ⇌ D Alanine  (cytosol)
   Genes: lp_0523

74. D alanine D lactate ligase reversible
   D Alanine + ATP + D Lactate ⇌ ADP + D Alanyl D lactate + Phosphate  (cytosol)
   Genes: lp_2345

75. UDP N acetylmuramoyl L alanyl D glutamyl meso 2 6 diaminopimeloyl D alanyl D lactate synthetase
   D Alanyl D lactate + ATP + UDP N acetylmuramoyl L alanyl D gamma glutamyl meso 2 6 diaminopimelate → ADP + H + Phosphate + UDP N acetylmuramoyl L alanyl D glutamyl meso 2 6 diaminopimeloyl D alanyl D lactate  (cytosol)
   Genes: lp_0518

76. phospho N acetylmuramoyl pentapeptide transferase meso 2 6 diaminopimelate, EC 2.7.8.13
   Undecaprenyl phosphate + UDP N acetylmuramoyl L alanyl D glutamyl meso 2 6 diaminopimeloyl D alanyl D lactate → Undecaprenyl diphospho N acetylmuramoyl L alanyl D glutamyl meso 2 6 diaminopimeloyl D alanyl D lactate + UMP  (cytosol)
   Genes: lp_2199

77. UDP N acetylglucosamine N acetylmuramyl pentapeptide pyrophosphoryl undecaprenol N acetylglucosamine transferase
   UDP N acetyl D glucosamine + Undecaprenyl diphospho N acetylmuramoyl L alanyl D glutamyl meso 2 6 diaminopimeloyl D alanyl D lactate → H + Undecaprenyl diphospho N acetylmuramoyl N acetylglucosamine L alanyl D glutamyl meso 2 6 diaminopimeloyl D alanyl D lactate + UDP  (cytosol)
   Genes: lp_2196

78. peptidoglycan glycosyltransferase
   Undecaprenyl diphospho N acetylmuramoyl N acetylglucosamine L alanyl D glutamyl meso 2 6 diaminopimeloyl D alanyl D lactate → peptidoglycan with D lac as C terminal residue to form pentadepsipeptide + Undecaprenyl diphosphate  (cytosol)
   Genes: (lp_1751 and lp_1413 and lp_2200) or (lp_1751 and lp_1413 and lp_1568)

79. CPS synthase complex LPL specific
   dTDP 6 deoxy L mannose + 5 H2O + 2 UDPglucose + 2 UDPgalactose ⇌ capsular polysaccharide linkage unit LPL specific + dTDP + 6 H + 3 UDP + UMP  (cytosol)
   Genes: (lp_1177 and lp_1178 and lp_1179 and lp_1180 and lp_1181 and lp_1182 and lp_1183 and lp_1184 and lp_1185) or (lp_1197 and lp_1198 and lp_1199 and lp_1201 and lp_1202 and lp_1203 and lp_1204 and lp_1205 and lp_1206) or (lp_1215 and lp_1216 and lp_1220 and lp_1221 and lp_1222 and lp_1224 and lp_1225 and lp_1226 and lp_1227) or (lp_2099 and lp_2100 and lp_2101 and lp_2102 and lp_2103 and lp_2104 and lp_2106 and lp_2107 and lp_2108)

80. CPS synthase complex LPL specific
   2 dTDP 6 deoxy L mannose + 4 H2O + UDPglucose + UDPgalactose ⇌ capsular polysaccharide linkage unit LPL specific + 2 dTDP + 5 H + UDP + UMP  (cytosol)
   Genes: (lp_1177 and lp_1178 and lp_1179 and lp_1180 and lp_1181 and lp_1182 and lp_1183 and lp_1184 and lp_1185) or (lp_1197 and lp_1198 and lp_1199 and lp_1201 and lp_1202 and lp_1203 and lp_1204 and lp_1205 and lp_1206) or (lp_1215 and lp_1216 and lp_1220 and lp_1221 and lp_1222 and lp_1224 and lp_1225 and lp_1226 and lp_1227) or (lp_2099 and lp_2100 and lp_2101 and lp_2102 and lp_2103 and lp_2104 and lp_2106 and lp_2107 and lp_2108)

81. dTMP kinase, EC 2.7.4.9
   ATP + dTMP ⇌ ADP + dTDP  (cytosol)
   Genes: lp_0703

82. uridylate kinase UMP
   ATP + UMP → ADP + UDP  (cytosol)
   Genes: lp_2053

83. D Alanine lipoteichoic acid ligase, EC 6.3.2.16
   0.01 lipoteichoic acid n25 LPL specific + 25 D Alanine + 25 ATP → 0.01 Lipoteichoic acid n25 with 100 D Ala substitutions LPL specific + 25 ADP + 25 Phosphate  (cytosol)
   Genes: (lp_2019 and lp_2018 and lp_2017 and lp_2016) or (lp_2019 and lp_2018 and lp_1406 and lp_2016)

84. D Alanine ribitol teichoic acid ligase
   teichoic acid containing ribitol P + 25 D Alanine + 25 ATP → ribitol teichoic acid n25 with D Ala substitutions + 25 ADP + 25 Phosphate  (cytosol)
   Genes: (lp_2019 and lp_2018 and lp_2017 and lp_2016) or (lp_2019 and lp_2018 and lp_1406 and lp_2016)

85. alanine transaminase, EC 2.6.1.30
   L Alanine + Pyridoxal ⇌ H + Pyridoxamine + Pyruvate  (cytosol)

86. pyridoxal kinase Pyridoxamine, EC 2.7.1.35
   ATP + Pyridoxamine → ADP + H + Pyridoxamine 5 phosphate  (cytosol)
   Genes: lp_0863

87. hypothetical enzyme, EC 3.1.3.74
   H2O + Pyridoxamine 5 phosphate → Phosphate + Pyridoxamine  (cytosol)

88. dihydrodipicolinate synthase, EC 4.2.1.52
   L Aspartate 4 semialdehyde + Pyruvate → 2 3 Dihydrodipicolinate + H + 2 H2O  (cytosol)
   Genes: lp_2123 or lp_2685

89. dihydrodipicolinate reductase NADPH, EC 1.3.1.26
   2 3 Dihydrodipicolinate + H + Nicotinamide adenine dinucleotide phosphate reduced → NADP+ + 2 3 4 5 Tetrahydrodipicolinate  (cytosol)
   Genes: lp_1874

90. apolipoprotein N acyl transferase, EC 2.3.1.89
   Acetyl CoA + H2O + 2 3 4 5 Tetrahydrodipicolinate ⇌ N Acetyl L 2 amino 6 oxopimelate + CoA  (cytosol)
   Genes: lp_2264

91. tetrahydropicolinate succinylase, EC 2.3.1.117
   H2O + Succinyl CoA + 2 3 4 5 Tetrahydrodipicolinate → CoA + N Succinyl 2 L amino 6 oxoheptanedioate  (cytosol)
   Genes: lp_2264

92. succinyldiaminopimelate transaminase, EC 2.6.1.17
   2 Oxoglutarate + N Succinyl LL 2 6 diaminoheptanedioate ⇌ L Glutamate + N Succinyl 2 L amino 6 oxoheptanedioate  (cytosol)
   Genes: lp_0339

93. acetylornithine transaminase, EC 2.6.1.11
   N2 Acetyl L ornithine + 2 Oxoglutarate ⇌ N Acetyl L glutamate 5 semialdehyde + L Glutamate  (cytosol)
   Genes: lp_0531

94. N acetyl g glutamyl phosphate reductase, EC 1.2.1.38
   N Acetyl L glutamate 5 semialdehyde + NADP+ + Phosphate ⇌ N Acetyl L glutamyl 5 phosphate + H + Nicotinamide adenine dinucleotide phosphate reduced  (cytosol)
   Genes: lp_0528 or lp_0487

95. aromatic amino acid transaminase Trp aKG, EC 2.6.1.27
   2 Oxoglutarate + L Tryptophan ⇌ L Glutamate + Indolepyruvate  (cytosol)
   Genes: lp_1280 or lp_2684

96. aspartate transaminase, EC 2.6.1.1
   2 Oxoglutarate + L Aspartate ⇌ L Glutamate + Oxaloacetate  (cytosol)
   Genes: lp_1739

97. aspartate transaminase, EC 2.6.1.1
   4 Hydroxy L glutamate + 2 Oxoglutarate ⇌ D 4 Hydroxy 2 oxoglutarate + L Glutamate  (cytosol)
   Genes: lp_1739

98. aspartate transaminase, EC 2.6.1.1
   2 Oxoglutarate + L Cysteine + H ⇌ L Glutamate + Mercaptopyruvate  (cytosol)
   Genes: lp_1739

99. aspartate transaminase, EC 2.6.1.1
   2 Oxoglutarate + L Tyrosine ⇌ 3 4 Hydroxyphenyl pyruvate + L Glutamate  (cytosol)
   Genes: lp_1280 or lp_2684 or lp_1739

100. tyrosine transaminase, EC 2.6.1.5
   2 Oxoglutarate + L Tyrosine ⇌ 3 4 Hydroxyphenyl pyruvate + L Glutamate  (cytosol)
   Genes: lp_2551

101. aspartate transaminase, EC 2.6.1.1
   2 Oxoglutarate + L Phenylalanine ⇌ L Glutamate + Phenylpyruvate  (cytosol)
   Genes: lp_1280 or lp_2684 or lp_1739

102. glutamine synthetase, EC 6.3.1.2
   ATP + L Glutamate + Ammonium → ADP + L Glutamine + H + Phosphate  (cytosol)
   Genes: lp_1581

103. asparagine synthase glutamine hydrolysing, EC 6.3.5.4
   L Aspartate + ATP + L Glutamine + H2O → AMP + L Asparagine + L Glutamate + H + Diphosphate  (cytosol)
   Genes: lp_0980 or lp_3085

104. L asparaginase, EC 3.5.1.1
   L Asparagine + H2O → L Aspartate + Ammonium  (cytosol)
   Genes: lp_2738

105. adenylosuccinate synthetase, EC 6.3.4.4
   L Aspartate + GTP + IMP → N6 1 2 Dicarboxyethyl AMP + GDP + 2 H + Phosphate  (cytosol)
   Genes: lp_3270

106. adenylosuccinate lyase, EC 4.3.2.2
   N6 1 2 Dicarboxyethyl AMP → AMP + Fumarate  (cytosol)
   Genes: lp_3269

107. argininosuccinate synthase, EC 6.3.4.5
   L Aspartate + ATP + L Citrulline → AMP + N omega L Arginino succinate + H + Diphosphate  (cytosol)
   Genes: lp_0775

108. aspartate 1 decarboxylase, EC 4.1.1.11
   L Aspartate + H → beta Alanine + CO2  (cytosol)
   Genes: lp_0579

109. aspartate carbamoyltransferase, EC 2.1.3.2
   L Aspartate + Carbamoyl phosphate → N Carbamoyl L aspartate + H + Phosphate  (cytosol)
   Genes: lp_2703

110. dihydroorotase, EC 3.5.2.3
   S Dihydroorotate + H2O ⇌ N Carbamoyl L aspartate + H  (cytosol)
   Genes: lp_2702

111. aspartate kinase, EC 2.7.2.4
   L Aspartate + ATP ⇌ 4 Phospho L aspartate + ADP  (cytosol)
   Genes: lp_0979 or lp_2308

112. aspartate semialdehyde dehydrogenase, EC 1.2.1.11
   L Aspartate 4 semialdehyde + NADP+ + Phosphate ⇌ 4 Phospho L aspartate + H + Nicotinamide adenine dinucleotide phosphate reduced  (cytosol)
   Genes: lp_2570 or lp_1346

113. aspartase racemase, EC 5.1.1.13
   D Aspartate ⇌ L Aspartate  (cytosol)
   Genes: lp_1523

114. Aspartyl tRNA synthetase, EC 6.1.1.12
   L Aspartate + ATP + tRNA Asp → AMP + L Aspartyl tRNA Asp + H + Diphosphate  (cytosol)
   Genes: lp_1980

115. protein synthesis LPL belonging to biomass version 60
   0.125 L Alanyl tRNA Ala + 0.04 L Arginyl tRNA Arg + 0.06 L Asparaginyl tRNA Asn + 0.06 L Aspartyl tRNA Asp + 0.306 ATP + 0.011 L Cysteinyl tRNA Cys + 0.083 L Glutaminyl tRNA Gln + 0.023 L Glutamyl tRNA Glu + 0.084 Glycyl tRNA Gly + 2 GTP + 2.306 H2O + 0.017 L Histidyl tRNA His + 0.043 L Isoleucyl tRNA Ile + 0.078 L Leucyl tRNA Leu + 0.066 L Lysine tRNA Lys + 0.022 L Methionyl tRNA Met + 0.034 L Phenylalanyl tRNA Phe + 0.04 L Prolyl tRNA Pro + 0.056 L Seryl tRNA Ser + 0.064 L Threonyl tRNA Thr + 0.006 L Tryptophanyl tRNA Trp + 0.028 L Tyrosyl tRNA Tyr + 0.06 L Valyl tRNA Val → 0.001 L plantarum specific protein composition for biomass version 60 + 0.306 ADP + 2 GDP + 2.306 H + 2.306 Phosphate + 0.125 tRNA Ala + 0.04 tRNA Arg + 0.06 tRNA Asn + 0.06 tRNA Asp + 0.011 tRNA Cys + 0.106 tRNA Glu + 0.084 tRNA Gly + 0.017 tRNA His + 0.043 tRNA Ile + 0.078 tRNA Leu + 0.066 tRNA Lys + 0.022 tRNA Met + 0.034 tRNA Phe + 0.04 tRNA Pro + 0.056 tRNA Ser + 0.064 tRNA Thr + 0.006 tRNA Trp + 0.028 tRNA Tyr + 0.06 tRNA Val  (cytosol)